hsa-miR-501-5p
Homo sapiens, DIANA-TarBase

Experimentally supported targets (62):
- ABL1 (ABL proto-oncogene 1, non-receptor tyrosine kinase)
- ADAM9 (ADAM metallopeptidase domain 9)
- AKAP12 (A-kinase anchoring protein 12)
- ANKRD27 (ankyrin repeat domain 27)
- ATP1A1 (ATPase Na+/K+ transporting subunit alpha 1)
- ATP5MG (ATP synthase membrane subunit g)
- ATXN1L (ataxin 1 like)
- B4GALT4 (beta-1,4-galactosyltransferase 4)
- CAPZA1 (capping actin protein of muscle Z-line subunit alpha 1)
- CDC6 (cell division cycle 6)
- CHST12 (carbohydrate sulfotransferase 12)
- CLIC4 (CLIC family member 4)
- CSDE1 (cold shock domain containing E1)
- CSPP1 (centrosome and spindle pole associated protein 1)
- DDB1 (damage specific DNA binding protein 1)
- DDX6 (DEAD-box helicase 6)
- EHBP1 (EH domain binding protein 1)
- ENSG00000172660
- FUS (FUS DNA/RNA binding protein)
- HYCC2 (hyccin PI4KA lipid kinase complex subunit 2)
- IPCEF1 (interaction protein for cytohesin exchange factors 1)
- LAPTM4B (lysosomal protein transmembrane 4 beta)
- LHFPL2 (LHFPL tetraspan subfamily member 2)
- MARVELD1 (MARVEL domain containing 1)
- MATR3 (matrin 3)
- METTL1 (methyltransferase 1, tRNA methylguanosine)
- NCOA3 (nuclear receptor coactivator 3)
- NDUFS5 (NADH:ubiquinone oxidoreductase subunit S5)
- NFIB (nuclear factor I B)
- NPM1 (nucleophosmin 1)
- PDE4D (phosphodiesterase 4D)
- PGRMC1 (progesterone receptor membrane component 1)
- PKN2 (protein kinase N2)
- PLAGL2 (PLAG1 like zinc finger 2)
- PPP1R2 (protein phosphatase 1 regulatory inhibitor subunit 2)
- PPT1 (palmitoyl-protein thioesterase 1)
- PTAR1 (protein prenyltransferase alpha subunit repeat containing 1)
- PXK (PX domain containing serine/threonine kinase like)
- RAPH1 (Ras association (RalGDS/AF-6) and pleckstrin homology domains 1)
- SCAPER (S-phase cyclin A associated protein in the ER)
- SEC62 (SEC62 preprotein translocation factor)
- SETX (senataxin)
- SLFN5 (schlafen family member 5)
- SMARCA5 (SNF2 related chromatin remodeling ATPase 5)
- SPTLC2 (serine palmitoyltransferase long chain base subunit 2)
- SPTY2D1 (SPT2 chromatin protein domain containing 1)
- SRSF2 (serine and arginine rich splicing factor 2)
- STK4 (serine/threonine kinase 4)
- SYDE2 (synapse defective Rho GTPase homolog 2)
- SYNE1 (spectrin repeat containing nuclear envelope protein 1)
- TAOK1 (TAO kinase 1)
- THSD7A (thrombospondin type 1 domain containing 7A)
- TNFSF13B (TNF superfamily member 13b)
- TRAPPC8 (trafficking protein particle complex subunit 8)
- VCL (vinculin)
- VPS13A (vacuolar protein sorting 13 homolog A)
- XPOT (exportin for tRNA)
- ZBTB37 (zinc finger and BTB domain containing 37)
- ZBTB38 (zinc finger and BTB domain containing 38)
- ZNF12 (zinc finger protein 12)
- ZNF439 (zinc finger protein 439)
- ZNF608 (zinc finger protein 608)
